MNXR206906: reaction in the MetaNetX namespace

Reaction: Sm (D18:1/18:1), Sphingomyelin (MNXM1560751) [side 1] = Sm (D18:1/18:1), Sphingomyelin (MNXM1560751) [side 2]
Mass and charge balanced. Transport between compartments.
Compounds:
- Sm (D18:1/18:1), Sphingomyelin (MNXM1560751; vmhM:sphmyln181181_hs), C41H82N2O6P, charge 1, SMILES CCCCCCCCC=CCCCCCCCC(O)=NC(COP(=O)(O)OCC[N+](C)(C)C)C(O)C=CCCCCCCCCCCCCC

The same reaction in each source database:
- VMH SPHMYLN181181_hs_SECt: Sm (D18:1/18:1), Sphingomyelin [cytosol] => Sm (D18:1/18:1), Sphingomyelin [extracellular]
- VMH SPHMYLN181181_hs_t1: Sm (D18:1/18:1), Sphingomyelin [extracellular] => Sm (D18:1/18:1), Sphingomyelin [cytosol]
